Ribosomal RNA small subunit methyltransferase D (rsmD, PA0370); also called 16S rRNA m2G966 methyltransferase, rRNA (guanine-N(2)-)-methyltransferase

Organism: Pseudomonas aeruginosa PAO1
Location: Cytoplasmic
General function: Involved in nucleic acid binding
Specific function: Specifically methylates the guanosine in position 966 of 16S rRNA in the assembled 30S particle

Reactions:
S-Adenosylmethionine + rRNA <=> S-Adenosylhomocysteine + rRNA containing N2-methylguanine

Metabolites:
S-Adenosylhomocysteine; S-Adenosylmethionine

Gene Ontology:
Function: binding; catalytic activity; methyltransferase activity; nucleic acid binding; transferase activity; transferase activity, transferring one-carbon groups
Process: cellular macromolecule metabolic process; cellular metabolic process; macromolecule metabolic process; metabolic process; methylation; ncRNA metabolic process; one-carbon metabolic process; RNA metabolic process; rRNA metabolic process; rRNA methylation; rRNA modification; rRNA processing